Hostile, Hypoxia-A2-Adenosinergic Tumor Biology as the Next Barrier to the Tumor Immunologists
Hostile, Hypoxia-A2-Adenosinergic Tumor Biology as the Next Barrier to the Tumor Immunologists. Michail V. Sitkovsky, et al. Cancer Immunol Res. ;2(7):598-605. PMC4331061, Fig. 1

Described are the upstream and down-stream stages of this pathway in hypoxic and extracellular adenosine-rich microenvironments of inflamed and cancerous tissues (). It is believed that the collateral damage to vasculature in inflamed microenvironments by overactive immune cells during the anti-pathogen immune response results in interruption of local blood supply, decrease in local oxygen tension and abnormal local tissue hypoxia (,). Tumors are hypoxic because of different reasons that are inflamed tissues i.e. due to the abnormal and chaotic tissue geometry and insufficient vascularization, among others (). The hypoxia-driven stabilization of Hypoxia Inducible Factor (HIF-1alpha) transcription factor () leads to the CD39/CD73 ecto-enzymes-mediated generation of extracellular adenosine (, ,,,,). Adenosine then signals through the Gs protein coupled A2A and A2B adenosine receptors (,,) and triggers the accumulation of intracellular cAMP. The binding of cAMP to the regulatory subunit of cAMP-dependent protein kinase (PKA) results in a cascade of phosphorylation events that inhibits TCR-triggered signaling pathway and therefore inhibits the pro-inflammatory effects of T cells (–). In addition, the Cyclic AMP Response Element (CRE)-binding protein CREB is participating in transcription of gene products that have CRE after being phosphorylated by PKA (), while HIF-1alpha is participating in transcription of genes that have the Hypoxia Response Element (HRE) (). Another immunosuppressive molecule, adenosine A2B receptor was also shown to be regulated by transcriptional activity of HIF-1a (). The Hypoxia-A2-Adenosinergic transcription may at least partially explain the redirection of immune response and the “infectious” tolerance by Tregs (). The increased expression of CD73 on the Tregs surface () may generate the extracellular adenosine that would further enhance their suppressor activities in an autocrine manner as well as add to the immunosuppressive effects of tumor-produced adenosine on CD8+ T cells in paracrine manner.

Possible Homo sapiens genes, matched automatically to the figure's text: TRG, TRD, CREB3L3, CREB1, CREB5, HIF1A, CREB3L1, PRKAR2A, ATF2, TRB, CREB3L2, NT5E, PRKACB, PRKACG, ENTPD1, PRKAR1B, CREM, PRKAR2B, PRKAR1A, ATF1, CREB3, TRA, CREB3L4, PRKACA
